Dynamics of CTLA-4 sorting
Proteostasis of immune checkpoint receptors. Pei Yee Tey, et al. Biochem J. 2025 Dec;482(19). PMC12794375, F4

A. Trans-endocytosis of CD80 and CD86 by CTLA-4. CTLA-4 internalises both of its ligands, CD80 and CD86, from the APCs. Low pH at the sorting endosome dissociates CTLA-4 from CD86, allowing its recycling back to the plasma membrane whilst CD86 is targeted for lysosomal degradation. CTLA-4 remains bound to CD80 and is ubiquitylated for inclusion in the MVB for lysosomal degradation. B. Clathrin-dependent CTLA-4 endocytosis is required for its ubiquitylation on the endosome and rapid lysosomal turnover. CTLA-4 is modified with a complex ubiquitin chain architecture comprising Lys63, Lys27 and Lys29 chains. TRAF6 is proposed to ubiquitylate CTLA-4, whilst endosomal USP8 removes ubiquitin from CTLA-4 before and after commitment to lysosomal degradation. Recycling of CTLA-4 to the plasma membrane is mediated by LRBA through ‘fast’ (Rab4-dependent) and ‘slow’ (Rab11-dependent) recycling pathways, the latter of which also involves DEF6 in T cells. In addition, LRBA and NBEAL1, both members of the BEACH domain-containing protein family, regulate CTLA-4 movement from Rab6-positive Golgi-derived tubules to the plasma membrane. Note: the length of ubiquitin chains is not depicted here. Ub, ubiquitin; MVB, multivesicular body; LRBA, LPS-responsive beige-like anchor protein; NBEAL1, neurobeachin-like protein 1; DEF6, differentially expressed in FDCP6 homolog

Candidate Homo sapiens genes, from OCR of the figure and alias matching: CD86, CD80, APCS, LRBA, TRAF6, USP8, DEF6, NBEAL1
